# Arginine biosynthesis - Homo sapiens (human)
KEGG pathway hsa00220
Organism: Homo sapiens (human) (Eukaryotes > Animals > Mammals > Primates)
Class: Metabolism > Amino acid metabolism

## Urea cycle (module M00029, complete in this genome)
1) Ammonia => Carbamoyl phosphate. 2 ATP + Ammonia + CO2 + H2O <=> 2 ADP + Orthophosphate + Carbamoyl phosphate (R00149, EC 6.3.4.16). Catalysed by carbamoyl-phosphate synthase (ammonia): CPS1 (1373).
2) Carbamoyl phosphate + L-Ornithine => L-Citrulline. Carbamoyl phosphate + L-Ornithine <=> Orthophosphate + L-Citrulline (R01398, EC 2.1.3.3). Catalysed by ornithine carbamoyltransferase: OTC (5009).
3) L-Citrulline + L-Aspartate => N-(L-Arginino)succinate. ATP + L-Citrulline + L-Aspartate <=> AMP + Diphosphate + N-(L-Arginino)succinate (R01954, EC 6.3.4.5). Catalysed by argininosuccinate synthase: ASS1 (445).
4) N-(L-Arginino)succinate => L-Arginine + Fumarate. N-(L-Arginino)succinate <=> Fumarate + L-Arginine (R01086, EC 4.3.2.1). Catalysed by argininosuccinate lyase: ASL (435).
5) L-Arginine => L-Ornithine + Urea. L-Arginine + H2O <=> L-Ornithine + Urea (R00551, EC 3.5.3.1). Catalysed by arginase: ARG1 (383), ARG2 (384).

## Ornithine-ammonia cycle (module M00978, partly present)
1) Ammonia => L-Glutamine. ATP + L-Glutamate + Ammonia <=> ADP + Orthophosphate + L-Glutamine (R00253, EC 6.3.1.2). Catalysed by glutamine synthetase: GLUL (2752).
2) L-Glutamine => Carbamoyl phosphate. 2 ATP + L-Glutamine + HCO3- + H2O <=> 2 ADP + Orthophosphate + L-Glutamate + Carbamoyl phosphate (R00575, EC 6.3.5.5). Catalysed by carbamoyl-phosphate synthase / aspartate carbamoyltransferase / dihydroorotase: CAD (790).
3) Carbamoyl phosphate => L-Citrulline. Reaction R01398 (OTC), as in step 2 of module M00029.
4) L-Citrulline => N-(L-Arginino)succinate. Reaction R01954 (ASS1), as in step 3 of module M00029.
5) N-(L-Arginino)succinate => L-Arginine. Reaction R01086 (ASL), as in step 4 of module M00029.
6) L-Arginine => CO2 + Ammonia. Reaction R13308. No gene is listed for this step.

## Further reactions
* L-Glutamate => N-Acetyl-L-glutamate. Acetyl-CoA + L-Glutamate <=> CoA + N-Acetyl-L-glutamate (R00259, EC 2.3.1.1). Catalysed by N-acetylglutamate synthase: NAGS (162417).
* N-Acetylornithine => L-Ornithine. N-Acetylornithine + H2O <=> Acetate + L-Ornithine (R00669, EC 3.5.1.14). Catalysed by aminoacylase: ABHD14A-ACY1 (100526760), ACY1 (95).
* L-Glutamate <=> Ammonia. L-Glutamate + NAD+ + H2O <=> 2-Oxoglutarate + Ammonia + NADH + H+ (R00243, EC 1.4.1.3). Catalysed by glutamate dehydrogenase (NAD(P)+): GLUD1 (2746), GLUD2 (2747).
* L-Glutamate <=> Ammonia. L-Glutamate + NADP+ + H2O <=> 2-Oxoglutarate + Ammonia + NADPH + H+ (R00248, EC 1.4.1.3). Catalysed by glutamate dehydrogenase (NAD(P)+): GLUD1, GLUD2.
* L-Arginine <=> L-Citrulline. 2 L-Arginine + 4 Oxygen + 3 NADPH + 3 H+ <=> 2 Nitric oxide + 2 L-Citrulline + 3 NADP+ + 4 H2O (R00557, EC 1.14.13.39). Catalysed by nitric-oxide synthase, brain: NOS1 (4842); nitric-oxide synthase, inducible: NOS2 (4843); nitric-oxide synthase, endothelial: NOS3 (4846).
* L-Glutamine => Ammonia. L-Glutamine + H2O <=> L-Glutamate + Ammonia (R00256, EC 3.5.1.2, 6.3.5.5). Catalysed by glutaminase: GLS2 (27165), GLS (2744); carbamoyl-phosphate synthase / aspartate carbamoyltransferase / dihydroorotase: CAD.
* 2-Oxoglutarate => L-Glutamate. L-Alanine + 2-Oxoglutarate <=> Pyruvate + L-Glutamate (R00258, EC 2.6.1.2). Catalysed by alanine transaminase: GPT (2875), GPT2 (84706).
* 2-Oxoglutarate => L-Glutamate. L-Aspartate + 2-Oxoglutarate <=> Oxaloacetate + L-Glutamate (R00355, EC 2.6.1.1). Catalysed by aspartate aminotransferase, cytoplasmic: GOT1L1 (137362), GOT1 (2805); aspartate aminotransferase, mitochondrial: GOT2 (2806).

## Compounds on the reference map, across all species
CO2; Ammonia; L-Glutamate; 2-Oxoglutarate; L-Aspartate; L-Arginine; L-Glutamine; L-Ornithine; Urea; Fumarate; Carbamoyl phosphate; HCO3-; L-Citrulline; N-Acetylornithine; N-Acetyl-L-glutamate; Urea-1-carboxylate; N-Acetyl-L-glutamate 5-semialdehyde; N-(L-Arginino)succinate; N-Acetyl-L-glutamate 5-phosphate; N-Acetyl-L-citrulline; LysW-L-glutamate; LysW-L-glutamyl 5-phosphate; LysW-L-glutamate 5-semialdehyde; LysW-L-ornithine

## Modules complete in this genome
* Urea cycle (M00029)
* Arginine biosynthesis, ornithine => arginine (M00844)

## Network elements
* Urea cycle (N00593): NH3 -- CPS1 >> OTC >> ASS1 >> ASL >> ARG1/2 -> Urea+Ornithine
* Obligate allosteric activation of CPS1 by NAG (N00599): Glu -- NAGS -> NAG == CPS1

## Drugs
* Carglumic acid (JAN/USAN/INN); Tilarginine acetate (USAN); Pegzilarginase (USAN/INN)

## Related pathways
* Citrate cycle (TCA cycle); Pyrimidine metabolism; Alanine, aspartate and glutamate metabolism; Arginine and proline metabolism; D-Amino acid metabolism; Nitrogen metabolism
